Automatic matches of the figure's words to Homo sapiens gene names (unchecked): VEGFA, ACLY, ACSS2, LCN2, SRGN, FAU, MMP8, GADD45B, PLAC8

Caption: A model for PDH-dependent coordination of host immunometabolism and DT. Schematic summary of ΔPdh versus WT S. pyogenes infection outcomes in murine skin tissue: (1) Lesion morphology and tissue damage: WT infection produces large, necrotic ulcers, whereas ΔPdh infection generates smaller, contained lesions with preserved tissue architecture. (2) Immune composition: ΔPdh infection expand a macrophage- and neutrophil-dominated innate program. (3) Neutrophil and macrophage polarization: ΔPdh infection reprograms myeloid cells toward stress-adaptive, pro-repair transcriptional states, with upregulation of ferritin genes (Ftl1, Fth1), Srgn, Fau, and Gadd45b, and downregulation of inflammatory and matrix-degrading effectors (Retnlg, Lcn2, Plac8, Mmp8, S100a6). (4) Host metabolism: Loss of bacterial PDH reduces acetate/formate production, suppressing acetyl-CoA synthesis and mitochondrial metabolism in immune cells, and limiting histone acetylation (H3K9ac1). (5) Cytokine and chemokine regulation: ΔPdh infection induces IL-10 while maintaining controlled neutrophil and monocyte recruitment, promoting coordinated, non-cytotoxic immune responses. (6) DT pathways: ΔPdh-infected tissue exhibits upregulation of hypoxia, iron homeostasis, NRF2 oxidative stress, AMPK–mTOR signaling, and regulated cell death via apoptosis/autophagy, while lytic pathways appear to be suppressed. Figure created with Biorender.com
Paper: An acetylation-dependent switch underlies host disease tolerance during streptococcal infection. Sumit Kumar Paudel, et al. Sci Rep. 2026;16(NA). PMC13069010, F7
Pathway figure: Model for PDH-dependent coordination of host immunometabolism and DT
